Coenzyme A biosynthesis in Haemophilus influenzae (strain ATCC 51907 / DSM 11121 / KW20 / Rd)

Class: Cofactor biosynthesis

Sub-pathway: CoA from (R)-pantothenate
Step 1 of 5: Pantothenate kinase, gene coaA (HI_0631), UniProt P44793, EC 2.7.1.33
  (R)-pantothenate + ATP = (R)-4'-phosphopantothenate + ADP + H(+) [RHEA:16373]
  Location: Cytoplasm
Step 2 of 5: Coenzyme A biosynthesis bifunctional protein CoaBC, gene coaBC (HI_0953), UniProt P44953, EC 4.1.1.36, 6.3.2.5
  N-[(R)-4-phosphopantothenoyl]-L-cysteine + H(+) = (R)-4'-phosphopantetheine + CO2 [RHEA:16793]
  (R)-4'-phosphopantothenate + L-cysteine + CTP = N-[(R)-4-phosphopantothenoyl]-L-cysteine + CMP + diphosphate + H(+) [RHEA:19397]
  Cofactors: Mg(2+), FMN
  Evidence for the pathway: by sequence model
Step 3 of 5: Coenzyme A biosynthesis bifunctional protein CoaBC, gene coaBC (HI_0953), UniProt P44953, EC 4.1.1.36, 6.3.2.5
  N-[(R)-4-phosphopantothenoyl]-L-cysteine + H(+) = (R)-4'-phosphopantetheine + CO2 [RHEA:16793]
  (R)-4'-phosphopantothenate + L-cysteine + CTP = N-[(R)-4-phosphopantothenoyl]-L-cysteine + CMP + diphosphate + H(+) [RHEA:19397]
  Cofactors: Mg(2+), FMN
  Evidence for the pathway: by sequence model
Step 4 of 5: Phosphopantetheine adenylyltransferase, gene coaD (HI_0651), UniProt P44805, EC 2.7.7.3
  (R)-4'-phosphopantetheine + ATP + H(+) = 3'-dephospho-CoA + diphosphate [RHEA:19801]
  Cofactors: Mg(2+)
  Location: Cytoplasm
  Function: Reversibly transfers an adenylyl group from ATP to 4'-phosphopantetheine, yielding dephospho-CoA (dPCoA) and pyrophosphate.
  Evidence for the pathway: by sequence model
Step 5 of 5: Dephospho-CoA kinase, gene coaE (HI_0890), UniProt P44920, EC 2.7.1.24
  3'-dephospho-CoA + ATP = ADP + CoA + H(+) [RHEA:18245]
  Location: Cytoplasm
  Function: Catalyzes the phosphorylation of the 3'-hydroxyl group of dephosphocoenzyme A to form coenzyme A.
  Evidence for the pathway: by sequence model
